Organism: Mus musculus
Source: CellChatDB v2

Ligand -> receptor pairs (+ joins subunits):
Pdgfa -> Pdgfra (secreted signaling; PMID 15207812)
Pdgfa -> Pdgfrb (secreted signaling; PMID 15207812)
Pdgfb -> Pdgfra (secreted signaling; PMID 15207812)
Pdgfb -> Pdgfrb (secreted signaling; PMID 15207812)
Pdgfc -> Pdgfra (secreted signaling; PMID 15207812)
Pdgfd -> Pdgfrb (secreted signaling; PMID 15207812)

Soluble antagonists: Sparc
Ligand-side genes: Pdgfa (Platelet-derived growth factor subunit A); Pdgfb (Platelet-derived growth factor subunit B); Pdgfc (Platelet-derived growth factor C); Pdgfd (Platelet-derived growth factor D)
Receptor genes: Pdgfra (Platelet-derived growth factor receptor alpha); Pdgfrb (Platelet-derived growth factor receptor beta)

Signalling family: PDGF signalling